Causal activity model. Organism: Homo sapiens.

1. 3',5'-cyclic-nucleotide phosphodiesterase activity, enabled by PDE3B [PMID 14592490]
   3',5'-cyclic AMP(1-) => adenosine 5'-monophosphate(2-) [PMID 14592490, PMID 21393242]
   part of: regulation of phosphatidylinositol 3-kinase/protein kinase B signal transduction (part of regulation of angiogenesis) [PMID 21840392]
2. guanyl-nucleotide exchange factor activity, enabled by RAPGEF3 [PMID 21840392]
   input: RRAS [PMID 21393242]
   part of: regulation of phosphatidylinositol 3-kinase/protein kinase B signal transduction (part of regulation of angiogenesis) [PMID 21840392]
   small-molecule activator (+): 3',5'-cyclic AMP(1-)
   is causally upstream of, positive effect (+) step 3 (PIK3CG 1-phosphatidylinositol-3-kinase activity) [PMID 21840392]
3. 1-phosphatidylinositol-3-kinase activity, enabled by PIK3CG [PMID 11277933]
   part of: phosphatidylinositol 3-kinase/protein kinase B signal transduction (part of regulation of angiogenesis) [PMID 21840392]

Gene products: PDE3B, PIK3CG, RAPGEF3, RRAS

Model: PDE3B regulates angiogenesis (Human)